MNXR206857: reaction in the MetaNetX namespace

Reaction: Siroheme (MNXM1583075) [side 1] + H(+) (MNXM1) [side 1] + ADP (MNXM40333) [side 1] + phosphate (MNXM9) [side 1] = Siroheme (MNXM1583075) [side 2] + ATP (MNXM3) [side 1] + H2O (WATER) [side 1]
Mass and charge balanced. Transport between compartments.
Compounds:
- Siroheme (MNXM1583075; vmhM:sheme), C42H44FeN4O16, charge 0, SMILES C[C@@]1(CC(=O)O)/C2=C/C3=N/C(=C\C4=C(CC(=O)O)C(CCC(=O)O)=C(/C=C5[N-]C(=C\C(=N2)[C@H]1CCC(=O)O)/C(CC(=O)O)=C\5CCC(=O)[O-])N4)[C@@](C)(CC(=O)O)[C@@H]3CCC(=O)O.[Fe+2]
- H(+) (MNXM1; mnx:PROTON), H, charge 1, SMILES [H+]
- ADP (MNXM40333; chebi:456216), C10H12N5O10P2, charge -3, SMILES NC1=NC=NC2=C1N=CN2[C@@H]1O[C@H](COP(=O)([O-])OP(=O)([O-])[O-])[C@@H](O)[C@H]1O
- phosphate (MNXM9; chebi:43474), HO4P, charge -2, SMILES [H]OP(=O)([O-])[O-]
- ATP (MNXM3; chebi:30616), C10H12N5O13P3, charge -4, SMILES NC1=NC=NC2=C1N=CN2[C@@H]1O[C@H](COP(=O)([O-])OP(=O)([O-])OP(=O)([O-])[O-])[C@@H](O)[C@H]1O
- H2O (WATER; mnx:WATER), H2O, charge 0, SMILES [H]O[H]

The same reaction in each source database:
- VMH SHEMEabc: Water [cytosol] + ATP [cytosol] + Siroheme [extracellular] => h [cytosol] + ADP [cytosol] + hydrogenphosphate [cytosol] + Siroheme [cytosol]
- VMH SHEMEabcpp: Water [cytosol] + ATP [cytosol] + Siroheme [periplasm] => h [cytosol] + ADP [cytosol] + hydrogenphosphate [cytosol] + Siroheme [cytosol]
